N-Arachidonoyl-phosphatidylethanolamine
KEGG compound C19912

## Properties
  Formula: C25H41NO7PR2

## Pathways
  Retrograde endocannabinoid signaling (map04723)

## Cross-references
  PubChem: 135626378
